Arginine and Proline Metabolism in Escherichia coli IHE3034
Subsystem of iECOK1_1307, a genome-scale metabolic model of Escherichia coli IHE3034. It holds 41 reactions and 39 genes.

reaction | equation | compartment | EC | gene rule | PMID
ACODA: Acetylornithine deacetylase | N2-Acetyl-L-ornithine + H2O → Acetate + Ornithine | cytosol | 3.5.1.16, 3.5.1.14 | argE | -
OCBT: Ornithine carbamoyltransferase | Carbamoyl phosphate + Ornithine ⇌ L-Citrulline + H+ + Phosphate | cytosol | 2.1.3.3 | argF | -
ARGSS: Argininosuccinate synthase | L-Aspartate + ATP + L-Citrulline → AMP + N(omega)-(L-Arginino)succinate + H+ + Diphosphate | cytosol | 6.3.4.5 | argG | -
ARGSL: Argininosuccinate lyase | N(omega)-(L-Arginino)succinate ⇌ L-Arginine + Fumarate | cytosol | 4.3.2.1 | argH | -
ARGDC: Arginine decarboxylase | L-Arginine + H+ → Agmatine + CO2 | cytosol | 4.1.1.19 | adiA | -
AGMT: Agmatinase | Agmatine + H2O → Putrescine + Urea | cytosol | 3.5.3.11 | speB | -
PTRCTA: Putrescine Transaminase | 2-Oxoglutarate + Putrescine → 4-Aminobutanal + L-Glutamate | cytosol | 2.6.1.29, 2.6.1.82 | rocD | -
ABUTD: Aminobutyraldehyde dehydrogenase | 4-Aminobutanal + H2O + NAD+ → 4-Aminobutanoate + 2 H+ + NADH | cytosol | 1.2.1.19, 1.2.1.3, 1.2.1.- | ydcW | -
ABTA: 4-aminobutyrate transaminase | 4-Aminobutanoate + 2-Oxoglutarate → L-Glutamate + Succinic semialdehyde | cytosol | 2.6.1.19 | gabT | -
ACGS: N-acetylglutamate synthase | Acetyl-CoA + L-Glutamate → N-Acetyl-L-glutamate + CoA + H+ | cytosol | 2.3.1.1 | argA | -
ACGK: Acetylglutamate kinase | N-Acetyl-L-glutamate + ATP → N-Acetyl-L-glutamyl 5-phosphate + ADP | cytosol | 2.7.2.8 | argB | -
AGPR: N-acetyl-g-glutamyl-phosphate reductase | N-Acetyl-L-glutamate 5-semialdehyde + NADP+ + Phosphate ⇌ N-Acetyl-L-glutamyl 5-phosphate + H+ + NADPH | cytosol | 1.2.1.38 | argC | -
ACOTA: Acetylornithine transaminase | N2-Acetyl-L-ornithine + 2-Oxoglutarate ⇌ N-Acetyl-L-glutamate 5-semialdehyde + L-Glutamate | cytosol | 2.6.1.11 | argM or argD | -
NACODA: N-acetylornithine deacetylase | N-Acetyl-L-glutamate 5-semialdehyde + H2O → Acetate + L-Glutamate 5-semialdehyde | cytosol | - | argE | -
G5SADs: L-glutamate 5-semialdehyde dehydratase (spontaneous) | L-Glutamate 5-semialdehyde → 1-Pyrroline-5-carboxylate + H2O + H+ | cytosol | - | none (spontaneous) | -
P5CD: 1-pyrroline-5-carboxylate dehydrogenase | 1-Pyrroline-5-carboxylate + 2 H2O + NAD+ → L-Glutamate + H+ + NADH | cytosol | 1.5.1.12, 1.2.1.88 | putA | -
GLU5K: Glutamate 5-kinase | ATP + L-Glutamate → ADP + L-Glutamate 5-phosphate | cytosol | 2.7.2.11 | proB | -
G5SD: Glutamate-5-semialdehyde dehydrogenase | L-Glutamate 5-phosphate + H+ + NADPH → L-Glutamate 5-semialdehyde + NADP+ + Phosphate | cytosol | 1.2.1.41 | proA | -
UNK3: 2-keto-4-methylthiobutyrate transamination | 2-keto-4-methylthiobutyrate + L-Glutamate → 2-Oxoglutarate + L-Methionine | cytosol | 2.6.1.57, 2.6.1.5 | tyrB | -
SOTA: Succinylornithine transaminase | 2-Oxoglutarate + N2-Succinyl-L-ornithine → L-Glutamate + N2-Succinyl-L-glutamate 5-semialdehyde | cytosol | 2.6.1.81 | argM | -
SGSAD: Succinylglutamic semialdehyde dehydrogenase | H2O + NAD+ + N2-Succinyl-L-glutamate 5-semialdehyde → 2 H+ + NADH + N2-Succinyl-L-glutamate | cytosol | 1.2.1.71 | astD | -
SGDS: Succinylglutamate desuccinylase | H2O + N2-Succinyl-L-glutamate → L-Glutamate + Succinate | cytosol | 3.5.1.96 | astE | -
P5CR: Pyrroline-5-carboxylate reductase | 1-Pyrroline-5-carboxylate + 2 H+ + NADPH → NADP+ + L-Proline | cytosol | 1.5.1.2 | proC | -
PROD2: Proline dehydrogenase | FAD + L-Proline → 1-Pyrroline-5-carboxylate + FADH2 + H+ | cytosol | 1.5.-.-, 1.5.99.8 | putA | -
GHBDHx: Gamma-hydroxybutyrate dehydrogenase (NADH) | H+ + NADH + Succinic semialdehyde ⇌ Gamma-hydroxybutyrate + NAD+ | cytosol | 1.1.1.61 | ECOK1_4346 | -
SSALx: Succinate-semialdehyde dehydrogenase (NAD) | H2O + NAD+ + Succinic semialdehyde → 2 H+ + NADH + Succinate | cytosol | 1.2.1.16, 1.2.1.24 | ECOK1_1672 | -
SSALy: Succinate-semialdehyde dehydrogenase (NADP) | H2O + NADP+ + Succinic semialdehyde → 2 H+ + NADPH + Succinate | cytosol | 1.2.1.79, 1.2.1.16 | gabD or ECOK1_1672 | -
SPMS: Spermidine synthase | S-Adenosylmethioninamine + Putrescine → 5-Methylthioadenosine + H+ + Spermidine | cytosol | 2.5.1.16 | speE | -
MTAN: Methylthioadenosine nucleosidase | 5-Methylthioadenosine + H2O → 5-Methylthio-D-ribose + Adenine | cytosol | 3.2.2.9, 3.2.2.16 | mtnN | -
GSPMDS: Glutathionylspermidine synthetase | ATP + Reduced glutathione + Spermidine → ADP + Glutathionylspermidine + H+ + Phosphate | cytosol | 6.3.1.8, 6.3.1.9 | gsp | -
GSPMDA: Glutathionylspermidine amidase | Glutathionylspermidine + H2O → Reduced glutathione + Spermidine | cytosol | 3.5.1.-, 3.5.1.78 | gsp | -
SPMDAT1: Spermidine acetyltransferase | Acetyl-CoA + Spermidine → N1-Acetylspermidine + CoA + H+ | cytosol | 2.3.1.57 | ECOK1_1701 | -
SPMDAT2: Spermidine acetyltransferase (N8) | Acetyl-CoA + Spermidine → CoA + H+ + N8-Acetylspermidine | cytosol | 2.6.1.29, 2.3.1.57 | ECOK1_1701 | -
AST: Arginine succinyltransferase | L-Arginine + Succinyl-CoA → CoA + H+ + N2-Succinyl-L-arginine | cytosol | 2.3.1.109 | astA | -
SADH: Succinylarginine dihydrolase | 2 H2O + 2 H+ + N2-Succinyl-L-arginine → CO2 + 2 Ammonium + N2-Succinyl-L-ornithine | cytosol | 3.5.3.23 | astB | -
ORNDC: Ornithine Decarboxylase | H+ + Ornithine → CO2 + Putrescine | cytosol | 4.1.1.17 | speC | -
ADMDC: Adenosylmethionine decarboxylase | S-Adenosyl-L-methionine + H+ → S-Adenosylmethioninamine + CO2 | cytosol | 4.1.1.50 | speD | -
APCS: Aminopropylcadaverine synthase | 1,5-Diaminopentane + S-Adenosylmethioninamine → 5-Methylthioadenosine + H+ + N-3-aminopropyl-1,5-diaminopentane | cytosol | 2.5.1.16 | speE | -
AMPTASEPG: Aminopeptidase (pro-gly) | H2O + L-Prolinylglycine → Glycine + L-Proline | cytosol | - | pepA or pepD or pepB or pepN | -
ARGDCpp: Arginine decarboxylase | L-Arginine + H+ → Agmatine + CO2 | periplasm | 4.1.1.19 | speA | -
CBPS: Carbamoyl-phosphate synthase (glutamine-hydrolysing) | 2 ATP + L-Glutamine + H2O + Bicarbonate → 2 ADP + Carbamoyl phosphate + L-Glutamate + 2 H+ + Phosphate | cytosol | 6.3.5.5 | carA and carB | -

Genes: gabT, ydcW, argB, argA, argE, argM, argD, speB, argC, speD, pepA, pepD, pepB, pepN, adiA, speA, argH, argG, speE, astA, carA, carB, proA, ECOK1_4346, proB, gsp, mtnN, argF, speC, putA, proC, rocD, ECOK1_1672, astB, gabD, tyrB, astE, astD, ECOK1_1701